DML1 (SGD:S000004824)
Organism: Saccharomyces cerevisiae S288C
Type: Gene Ontology causal activity model

Annotated activities:
- DML1 acts in plasmid maintenance [mutant phenotype: PMID 12702300]
- DML1 has no recorded molecular function [no data found: GO_REF:0000015]
Other statements:
- DML1 (located in cytoplasm) [high throughput direct assay: PMID 14690591]
- DML1 (located in mitochondrion) [high throughput direct assay: PMID 14690591]